choline biosynthesis III

Organism: Mus musculus
Source: MouseCyc (gene list; steps from MetaCyc)

Identifier: PWY-3561
Pathway class: Choline Biosynthesis
Part of: superpathway of choline biosynthesis
Expected taxonomic range: Archaea; Bacteria; Eukaryota
References: PMID 10806254, 11481443, 12215503, 10799484, 11461929, 14634155, 12232019, 8051126

Summary (from the reference record of this pathway):
General Background

Choline is a fundamental metabolite in plants because of its contribution to the synthesis of the membrane phospholipid phosphatidylcholine, which accounts for 40 to 60% of lipids in non-plastid plant membranes [PMID 12215503]. Choline is also a precursor for the formation of glycine betaine ( glycine betaine biosynthesis III (plants)) in certain plants such as spinach, where this osmoprotectant is accumulated and confers also tolerance to salinity, drought, and other environmental stresses. In addition choline has been recognized as an essential nutrient for humans [PMID 11481443].

The choline biosynthetic pathway enables plants to decouple choline synthesis from lipid metabolism (Kennedy pathway - diacylglycerol and triacylglycerol biosynthesis) and provides them with the metabolic flexibility to adapt to environmental conditions where large and variable amounts of choline are beneficial for survival [PMID 11461929].

About This Pathway

The first step in choline biosynthesis is the direct decarboxylation of serine to ethanolamine [PMID 11461929], which is catalyzed by a serine decarboxylase unique to plants [PMID 14634155]. Ethanolamine is widely recognized as the entrance compound to choline biosynthesis.

The pathway variant displayed (nucleotide pathway) represents the biosynthetic route as found in diverse plant families. The synthesis of choline from ethanolamine may take place at three parallel pathways, where three consecutive N-methylation steps are carried out either on free-bases [Prudhomme92], phospho-bases [PMID 10799484], phosphatidyl-bases [PMID 11481443] or a mixture of the latter [Datko88c, Datko88b, Hitz81].

The synthesis of intermediates on both the phospho-base and phosphatidyl-base level includes the nucleotide pathway via CDP-phosphoaminoalcohol and the methylation pathway. However, it has been pointed out that the synthesis of phosphatidylethanolamine and phosphatidylcholine is characterized by a high degree of interaction and furcation on the various levels of arising intermediates. Consequently, it has been assumed that the reactions embedded in the nucleotide and methylation pathways may be two characteristics of one overall phosphoaminoalcohol pathway for the formation of phosphatidylcholine in plants [Kinney93].

The release of choline from the different pathway levels is also species-specific. Phosphocholine can either be directly dephosphorylated to release choline as observed in spinach [PMID 12232019] or incorporated into phosphatidylcholine with the subsequent release of choline, as in tobacco [PMID 10806254]. The latter reaction has been shown to be specifically catalyzed by phospholipase D ( phospholipases) in castor bean [PMID 8051126]. Although a well-defined physiological role of phospholipase D (PLD) still await further research, progress has been made to assign some members of the heterogeneous family of PLD's to distinct cellular functions [Kirk99]. The remaining enzymes involved in this pathway, phosphoaminoalcohol cytidylyltransferase and CDP-aminoalcohol phosphotransferase, cover a broader spectrum of substrates. This may be beneficial to process the heterogeneous mixture of possible substrates but it also indicates that the pathway flux is probably controlled more upstream [Kinney93].

Reactions in order:
1. H+ + phosphocholine + CTP => CDP-choline + diphosphate (EC 2.7.7.15; 2.7.7.15-RXN)
2. a 1,2-diacyl-sn-glycerol + CDP-choline => a phosphatidylcholine + CMP + H+ (EC 2.7.8.2; RXN-5781)
3. a phosphatidylcholine + H2O => a phosphatidate + choline + H+ (EC 3.1.4.4; PHOSCHOL-RXN)

Genes (9): Pcyt1a, Pcyt1b, Pld1, Pld2, Pld3, Pld4, Pld6, Cept1, Chpt1
